Organism: Thermotogales
Source: RegPrecise 3
Regulator type: Transcription factor
Regulation mode: repressor
Genomes: Thermotoga sp. RQ2 (8 genes); Thermotoga maritima MSB8 (9 genes); Thermotoga neapolitana DSM 4359 (6 genes); Fervidobacterium nodosum Rt17-B1 (2 genes); Thermotoga petrophila RKU-1 (8 genes); Thermosipho melanesiensis BI429 (2 genes); Thermotoga lettingae TMO (2 genes); Thermosipho africanus TCF52B (5 genes); Thermotogales bacterium TBF 19.5.1 (2 genes); Thermotoga naphthophila RKU-10 (7 genes)
Most common sites: ATTGAGAATTAGTTTCAAC, TTTGAGAATCATTCTCAAA, ATTGAGAATGGATATCAAA, TTTGAGAAACAATTTCAAA, ATTGAGAATAATGATAAAC, GTTGAGAATGATTCTCAAA

Regulated gene orthologs, most conserved first:
- feoA (ferrous iron transport protein A): 10 of 10 genomes (TRQ2_0896, TM0050, CTN_0644, Fnod_0260, Tpet_0874, Tmel_1740, Tlet_0564, THA_39, Kole_0369, Tnap_0680)
- feoB (ferrous iron transport protein B): 10 of 10 genomes (TRQ2_0895, TM0051, CTN_0643, Fnod_0259, Tpet_0873, Tmel_1739, Tlet_0563, THA_38, Kole_0370, Tnap_0681)
- TM0052 (hypothetical protein): 5 of 10 genomes (TRQ2_0894, TM0052, CTN_0642, Tpet_0872, Tnap_0682)
- TM0053 (alpha/beta hydrolase fold protein): 5 of 10 genomes (TRQ2_0893, TM0053, CTN_0641, Tpet_0871, Tnap_0683)
- TM0054 (hypothetical protein): 5 of 10 genomes (TRQ2_0892, TM0054, CTN_0640, Tpet_0870, Tnap_0684)
- bcp (bacterioferritin comigratory protein): 5 of 10 genomes (TRQ2_0551, TM0386, CTN_0311, Tpet_0537, Tnap_0175)
- tdxH (peroxiredoxin): 4 of 10 genomes (TRQ2_0119, TM0807, Tpet_0121, Tnap_0122)
- TM0180 (hypothetical protein): 3 of 10 genomes (TRQ2_0768, TM0180, Tpet_0744)
- ftr (iron permease, FTR1 family): 2 of 10 genomes (TM0417, THA_366)
- korA (2-ketoglutarate oxidoreductase alpha chain): 1 of 10 genomes (THA_1977)
- korB (2-ketoglutarate oxidoreductase beta chain): 1 of 10 genomes (THA_1978)

Regulog: Fur - Thermotogales
Biological process: Iron homeostasis
Effector: Iron ion, (Fe2+)
Regulator family: FUR
